Pathway figure: Cellular regulatory pathways involving PrPC protein in cancer
Paper: The Multifaceted Functions of Prion Protein (PrPC) in Cancer. Roland Abi Nahed, et al. Cancers (Basel). 2023 Oct;15(20). PMC10605613, F3
Automatic matches of the figure's words to Homo sapiens gene names (unchecked): XIAP, FYN, SATB1, MMP11, MMP9, FLNA

Caption: Cellular regulatory pathways involving PrPC protein in cancer. The PrPC protein is involved in different cellular tumorigenesis process, where its activities are regulated directly through protein–protein interactions or/and indirectly using different cellular regulatory pathways. P-gp; P-glycoprotein, GLUT-1; Glucose transporter-1; FLNA; Filamin A.
